Ortholog: adenine-specific DNA-methyltransferase
KEGG ortholog K07319
Symbol: yhdJ
EC: 2.1.1.72

Functional classification
- KEGG Orthology (KO) > Brite Hierarchies > Protein families: signaling and cellular processes > Prokaryotic defense system
- Enzymes > 2. Transferases > 2.1  Transferring one-carbon groups > 2.1.1  Methyltransferases > 2.1.1.72  site-specific DNA-methyltransferase (adenine-specific)
- Prokaryotic defense system > Restriction and modification system (R-M system) > Type II R-M system > DNA methyltransferases

Genes in model organisms
- Escherichia coli K-12 MG1655: yhdJ

Cross-references
- COG: COG0863
- GO: 0009007

References
- Broadbent SE et al. YhdJ, a nonessential CcrM-like DNA methyltransferase of Escherichia coli and Salmonella enterica. J Bacteriol 189:4325-7 (2007) PMID:17400740
